allopregnanolone biosynthesis
Source: HumanCyc, through Pathway Commons. Organism: Homo sapiens.
Genes (6): AKR1C1, AKR1C2, AKR1C3, AKR1C4, SRD5A1, SRD5A2
Small molecules (3): 5alpha-pregnane-3,20-dione; brexanolone; progesterone
The pairs below are inferred automatically from reactions and complexes. Any citations are for those, not for the pair itself.

Relations between its molecules:
- SRD5A1 catalyses a step that precedes the step catalysed by AKR1C1 [PMID 2339109, 7382504, 10998348, 11995921, 12604236, 23183084 and 1 more]; AKR1C2 [PMID 2339109, 7382504, 11514561, 11995921, 12416991, 12604236 and 3 more]; AKR1C3 [PMID 2339109, 7382504, 7650035, 10998348, 23856005]; AKR1C4 [PMID 2339109, 7382504, 7650035, 10998348, 12604236, 14643063 and 2 more].
- SRD5A2 catalyses a step that precedes the step catalysed by AKR1C1 [PMID 7382504, 10998348]; AKR1C2 [PMID 7382504, 11514561, 12416991, 12943710]; AKR1C3 [PMID 7382504, 7650035, 10998348, 23856005]; AKR1C4 [PMID 7382504, 7650035, 10998348, 14643063].
- progesterone is consumed under control of SRD5A1 [PMID 2339109, 12957225, 23183084, 25463305]; SRD5A2.
- 5alpha-pregnane-3,20-dione is consumed under control of AKR1C1 [PMID 7382504, 10998348, 11995921, 12604236]; AKR1C2 [PMID 7382504, 11995921, 12416991, 12604236, 12943710]; AKR1C3 [PMID 7382504, 10998348]; AKR1C4 [PMID 7382504, 10998348, 12604236].
- progesterone is used to produce 5alpha-pregnane-3,20-dione.
- 5alpha-pregnane-3,20-dione is used to produce brexanolone [PMID 7382504, 12416991].
- Each of AKR1C1, AKR1C3, AKR1C4 controls production of brexanolone [PMID 7382504, 10998348].
- AKR1C2 controls production of brexanolone [PMID 7382504, 12416991, 12943710].
- SRD5A1 controls production of 5alpha-pregnane-3,20-dione [PMID 2339109, 23183084, 25463305].
- SRD5A2 controls production of 5alpha-pregnane-3,20-dione.